Possible Homo sapiens genes, matched automatically to the figure's text: PAH, EGF, EGFR, MMP9, CDH1, KRAS, GC, GCAT, CDH24, CDH2, BCL2, XIAP, JUN, FOS, MYC, STAT3, JAK2

Caption: Interconnected signaling cascades for CS-mediated pancreatic injury. CS produces various components, including nicotine, nitrosamines (NNK), and PAH that cause the pancreatic injury. (A) Both nicotine and NNK are selective agonists for α7nAChR, which upon binding causes the cell depolarization and lead to an enhanced influx of cations including calcium ions through voltage-dependent channels. Calcium ions mediate the nicotine entry into the pancreatic cells inducing altered exocrine pancreatic secretions associated with pancreatic injury. Enhanced calcium influx triggers the release and synthesis of excitatory neurotransmitters (adrenalin and noradrenalin) that activates the adenylyl cyclase downstream of Gαs-coupled receptors. GABA normally balances these effects by inhibiting adenylyl cyclase downstream of the Gαi-coupled GABA receptor through a α4β2nAChR-dependent mechanism. Both nicotine and NNK desensitizes the α4β2nAChR, hence inhibiting the release and synthesis of GABA and virtually shutting down all inhibitory GABA signaling. (B) NNK and nicotine leads to the stimulation of the cell proliferation, migration, and angiogenesis either by the direct activation of the β-adrenoreceptor-mediated signaling via cAMP/PKA/p-CREB or indirectly by regulating the release and synthesis of EGF, VEGF, or arachidonic acid and PKA-mediated transactivation of EGFR. This leads to the nicotine/NNK-mediated indirect induction of the Ras-Raf-MEK ERK pathway. (C) MAPK pathway and nicotine/α7nAChR-mediated JAK2/STAT3 pathway further stimulates the upregulation of the genes such as MYC, CYP, KRAS, FOS, and JUN in the nucleus, inhibiting the apoptosis of the cells and causing cells to proliferate and grow. (D) Nicotine elicits a prometastatic response in pancreatic cells by stimulation of osteopontin production through α7 nAChR-dependent mechanism. Nicotine can also induce through EGFR/AKT/NFκB-mediated pathways, changes in gene expression consistent with epithelial to mesenchymal transition (EMT). PAH also contributes to the cell metastasis by inducing the release of arachidonic acid and inhibiting the gap junctional intercellular communication. (E) The carcinogens NNK and PAH can be metabolically activated to intermediates that react with DNA, forming DNA adducts resulting in the mutation of crucial genes such as KRAS gene. If the DNA adducts are repaired by cellular repair enzymes, DNA is returned to its normal undamaged state. Nicotine is able to enhance the production of ROS, which plays an important role in inhibiting the DNA repair mechanism of the cell. Also, increase in the ROS has been directly linked to the lipid peroxidation leading to the pancreatic injury. Cells with damaged or mutated DNA can be removed by apoptosis, which is inhibited by nicotine as it regulates EGFR leading to activation of the serine threonine kinase, AKT, and other factors such as NFκB and Bcl2, causing decreased apoptosis. The red arrows merge the various pathways defining their specific role in modulating the functional properties of PC cells such as proliferation, angiogenesis, migration, EMT, and reduced apoptosis. AA, aromatic amines; AKT, cAMP, Cyclic adenosine monophosphate; COX-2, cyclooxygenase-2; CREB, “http://en.wikipedia.org/wiki/Cyclic_adenosine_monophosphate” \o “Cyclic adenosine monophosphate” cAMP response element-binding; EGFR, epidermal growth factor receptor; EMT, epithelial-mesenchymal transition; GABA, γ-aminobutyric acid; GPCRs, G‑protein coupled receptors; JAK2, Janus kinase 2; MAPK, mitogen activated protein kinase; nAChR, nicotinic acetylcholine receptor; NF-κB, nuclear factor kappa-light-chain-enhancer of activated B cells; NNK, 4-(methylnitrosamino)-1-(3-pyridyl)-1-butanone;OPN, osteopontin; PAH’s, polycyclic aromatic hydrocarbons; STAT3, signal transducer and activator of transcription 3; TGF-β, transforming growth factor- β; VEGF, Vascular endothelial growth factor.
Paper: Interplay between Smoking-induced Genotoxicity and Altered Signaling in Pancreatic Carcinogenesis. Navneet Momi, et al. Carcinogenesis. 2012 Sep;33(9):1617-1628. PMC3514894, Fig. 1
Pathway figure: Interplay between Smoking-induced Genotoxicity and Altered Signaling in Pancreatic Carcinogenesis
